Malonyl-CoA biosynthesis in Chlamydia pneumoniae (Chlamydophila pneumoniae)

Class: Lipid metabolism

Sub-pathway: malonyl-CoA from acetyl-CoA
Step 1 of 1: Acetyl-coenzyme A carboxylase carboxyl transferase subunit alpha, gene accA (CPn_0414), UniProt Q9Z8C9, EC 2.1.3.15
  N(6)-carboxybiotinyl-L-lysyl-[protein] + acetyl-CoA = N(6)-biotinyl-L-lysyl-[protein] + malonyl-CoA [RHEA:54728]
  Location: Cytoplasm
  Function: Component of the acetyl coenzyme A carboxylase (ACC) complex. First, biotin carboxylase catalyzes the carboxylation of biotin on its carrier protein (BCCP) and then the CO(2) group is transferred by the carboxyltransferase to acetyl-CoA to form malonyl-CoA.
  Evidence for the pathway: by sequence model
